MNXR189580: EX malthp LPAREN e RPAREN

Reaction: alpha-maltoheptaose (MNXM1104130) [side 1] = alpha-maltoheptaose (MNXM1104130) [side 2]
Mass and charge balanced. Transport between compartments.
Compounds:
- alpha-maltoheptaose (MNXM1104130; chebi:61954), C42H72O36, charge 0, SMILES OC[C@H]1O[C@H](O[C@H]2[C@H](O)[C@@H](O)[C@@H](O[C@H]3[C@H](O)[C@@H](O)[C@@H](O[C@H]4[C@H](O)[C@@H](O)[C@@H](O[C@H]5[C@H](O)[C@@H](O)[C@@H](O[C@H]6[C@H](O)[C@@H](O)[C@@H](O[C@H]7[C@H](O)[C@@H](O)[C@@H](O)O[C@@H]7CO)O[C@@H]6CO)O[C@@H]5CO)O[C@@H]4CO)O[C@@H]3CO)O[C@@H]2CO)[C@H](O)[C@@H](O)[C@@H]1O

The same reaction in each source database:
- BiGG EX_malthp_e (EX malthp LPAREN e RPAREN): Maltoheptaose [model boundary] = Maltoheptaose [extracellular]
- ModelSEED rxn29456 (TRANS-RXNAVI-26433.ce.brachyexp.CPD0-1133_CPD0-1133): Celloheptaose [outside] = Celloheptaose [inside]
